Organism: Homo sapiens

Complexes listed under this subunit:
1. TREX transcription-export complex, DX39A variant: DDX39A, ZC3H11A, SARNP, ERH, THOC5, NCBP3, THOC7, ALYREF, THOC6, THOC2, THOC1, THOC3, FYTTD1, [this subunit], LUZP4, CHTOP [ComplexPortal; PMID 33191911, 14755292]
2. TREX transcription-export complex, DX39B variant: ZC3H11A, SARNP, ERH, THOC5, DDX39B, NCBP3, THOC7, ALYREF, THOC6, THOC2, THOC1, THOC3, FYTTD1, [this subunit], LUZP4, CHTOP [ComplexPortal; PMID 37020021, 14755292, 33191911; PDB:7APK, PDB:7ZNK]

Subunit: POLDIP3